Clofibrate (part 4 of 8)
Mus musculus, Comparative Toxicogenomics Database, MeSH D002994

- [Clofibrate co-treated with Acetaminophen] affects the expression of FABP9 mRNA (PMID 17585979)
- PPARA affects the reaction [[Clofibrate co-treated with Acetaminophen] affects the expression of FABP9 mRNA] (PMID 17585979)
- [Clofibrate co-treated with Acetaminophen] affects the expression of FAH mRNA (PMID 17585979)
- PPARA affects the reaction [[Clofibrate co-treated with Acetaminophen] affects the expression of FAH mRNA] (PMID 17585979)
- [Clofibrate co-treated with Acetaminophen] affects the expression of FAM110A mRNA (PMID 17585979)
- PPARA affects the reaction [[Clofibrate co-treated with Acetaminophen] affects the expression of FAM110A mRNA] (PMID 17585979)
- [Clofibrate co-treated with Acetaminophen] affects the expression of FCNA mRNA (PMID 17585979)
- PPARA affects the reaction [[Clofibrate co-treated with Acetaminophen] affects the expression of FCNA mRNA] (PMID 17585979)
- [Clofibrate co-treated with Acetaminophen] affects the expression of FDPS mRNA (PMID 17585979)
- PPARA affects the reaction [[Clofibrate co-treated with Acetaminophen] affects the expression of FDPS mRNA] (PMID 17585979)
- [Clofibrate co-treated with Acetaminophen] affects the expression of FDX1 mRNA (PMID 17585979)
- PPARA affects the reaction [[Clofibrate co-treated with Acetaminophen] affects the expression of FDX1 mRNA] (PMID 17585979)
- [Clofibrate co-treated with Acetaminophen] affects the expression of FGFR2 mRNA (PMID 17585979)
- PPARA affects the reaction [[Clofibrate co-treated with Acetaminophen] affects the expression of FGFR2 mRNA] (PMID 17585979)
- [Clofibrate co-treated with Acetaminophen] affects the expression of FGFR4 mRNA (PMID 17585979)
- PPARA affects the reaction [[Clofibrate co-treated with Acetaminophen] affects the expression of FGFR4 mRNA] (PMID 17585979)
- [Clofibrate co-treated with Acetaminophen] affects the expression of FH1 mRNA (PMID 17585979)
- PPARA affects the reaction [[Clofibrate co-treated with Acetaminophen] affects the expression of FH1 mRNA] (PMID 17585979)
- [Clofibrate co-treated with Acetaminophen] affects the expression of FKBP10 mRNA (PMID 17585979)
- PPARA affects the reaction [[Clofibrate co-treated with Acetaminophen] affects the expression of FKBP10 mRNA] (PMID 17585979)
- [Clofibrate co-treated with Acetaminophen] affects the expression of FKBP11 mRNA (PMID 17585979)
- PPARA affects the reaction [[Clofibrate co-treated with Acetaminophen] affects the expression of FKBP11 mRNA] (PMID 17585979)
- [Clofibrate co-treated with Acetaminophen] affects the expression of FKBP4 mRNA (PMID 17585979)
- PPARA affects the reaction [[Clofibrate co-treated with Acetaminophen] affects the expression of FKBP4 mRNA] (PMID 17585979)
- [Clofibrate co-treated with Acetaminophen] affects the expression of FLG mRNA (PMID 17585979)
- PPARA affects the reaction [[Clofibrate co-treated with Acetaminophen] affects the expression of FLG mRNA] (PMID 17585979)
- [Clofibrate co-treated with Acetaminophen] affects the expression of FMO1 mRNA (PMID 17585979)
- PPARA affects the reaction [[Clofibrate co-treated with Acetaminophen] affects the expression of FMO1 mRNA] (PMID 17585979)
- [Clofibrate co-treated with Acetaminophen] affects the expression of FOS mRNA (PMID 17585979)
- PPARA affects the reaction [[Clofibrate co-treated with Acetaminophen] affects the expression of FOS mRNA] (PMID 17585979)
- [Clofibrate co-treated with Acetaminophen] affects the expression of FOXA3 mRNA (PMID 17585979)
- PPARA affects the reaction [[Clofibrate co-treated with Acetaminophen] affects the expression of FOXA3 mRNA] (PMID 17585979)
- [Clofibrate co-treated with Acetaminophen] affects the expression of FOXK1 mRNA (PMID 17585979)
- PPARA affects the reaction [[Clofibrate co-treated with Acetaminophen] affects the expression of FOXK1 mRNA] (PMID 17585979)
- [Clofibrate co-treated with Acetaminophen] affects the expression of FOXL1 mRNA (PMID 17585979)
- PPARA affects the reaction [[Clofibrate co-treated with Acetaminophen] affects the expression of FOXL1 mRNA] (PMID 17585979)
- [Clofibrate co-treated with Acetaminophen] affects the expression of FOXN1 mRNA (PMID 17585979)
- PPARA affects the reaction [[Clofibrate co-treated with Acetaminophen] affects the expression of FOXN1 mRNA] (PMID 17585979)
- [Clofibrate co-treated with Acetaminophen] affects the expression of FOXO3 mRNA (PMID 17585979)
- PPARA affects the reaction [[Clofibrate co-treated with Acetaminophen] affects the expression of FOXO3 mRNA] (PMID 17585979)
- [Clofibrate co-treated with Acetaminophen] affects the expression of FUT7 mRNA (PMID 17585979)
- PPARA affects the reaction [[Clofibrate co-treated with Acetaminophen] affects the expression of FUT7 mRNA] (PMID 17585979)
- [Clofibrate co-treated with Acetaminophen] affects the expression of FXYD2 mRNA (PMID 17585979)
- PPARA affects the reaction [[Clofibrate co-treated with Acetaminophen] affects the expression of FXYD2 mRNA] (PMID 17585979)
- [Clofibrate co-treated with Acetaminophen] affects the expression of FZD4 mRNA (PMID 17585979)
- PPARA affects the reaction [[Clofibrate co-treated with Acetaminophen] affects the expression of FZD4 mRNA] (PMID 17585979)
- [Clofibrate co-treated with Acetaminophen] affects the expression of G6PC1 mRNA (PMID 17585979)
- PPARA affects the reaction [[Clofibrate co-treated with Acetaminophen] affects the expression of G6PC1 mRNA] (PMID 17585979)
- [Clofibrate co-treated with Acetaminophen] affects the expression of GADD45G mRNA (PMID 17585979)
- PPARA affects the reaction [[Clofibrate co-treated with Acetaminophen] affects the expression of GADD45G mRNA] (PMID 17585979)
- [Clofibrate co-treated with Acetaminophen] affects the expression of GALK1 mRNA (PMID 17585979)
- PPARA affects the reaction [[Clofibrate co-treated with Acetaminophen] affects the expression of GALK1 mRNA] (PMID 17585979)
- [Clofibrate co-treated with Acetaminophen] affects the expression of GAR1 mRNA (PMID 17585979)
- PPARA affects the reaction [[Clofibrate co-treated with Acetaminophen] affects the expression of GAR1 mRNA] (PMID 17585979)
- [Clofibrate co-treated with Acetaminophen] affects the expression of GATA6 mRNA (PMID 17585979)
- PPARA affects the reaction [[Clofibrate co-treated with Acetaminophen] affects the expression of GATA6 mRNA] (PMID 17585979)
- [Clofibrate co-treated with Acetaminophen] affects the expression of GATM mRNA (PMID 17585979)
- PPARA affects the reaction [[Clofibrate co-treated with Acetaminophen] affects the expression of GATM mRNA] (PMID 17585979)
- [Clofibrate co-treated with Acetaminophen] affects the expression of GCK mRNA (PMID 17585979)
- PPARA affects the reaction [[Clofibrate co-treated with Acetaminophen] affects the expression of GCK mRNA] (PMID 17585979)
- [Clofibrate co-treated with Acetaminophen] affects the expression of GDF15 mRNA (PMID 17585979)
- PPARA affects the reaction [[Clofibrate co-treated with Acetaminophen] affects the expression of GDF15 mRNA] (PMID 17585979)
- [Clofibrate co-treated with Acetaminophen] affects the expression of GDPD5 mRNA (PMID 17585979)
- PPARA affects the reaction [[Clofibrate co-treated with Acetaminophen] affects the expression of GDPD5 mRNA] (PMID 17585979)
- [Clofibrate co-treated with Acetaminophen] affects the expression of GFAP mRNA (PMID 17585979)
- PPARA affects the reaction [[Clofibrate co-treated with Acetaminophen] affects the expression of GFAP mRNA] (PMID 17585979)
- [Clofibrate co-treated with Acetaminophen] affects the expression of GLUL mRNA (PMID 17585979)
- PPARA affects the reaction [[Clofibrate co-treated with Acetaminophen] affects the expression of GLUL mRNA] (PMID 17585979)
- [Clofibrate co-treated with Acetaminophen] affects the expression of GM2A mRNA (PMID 17585979)
- PPARA affects the reaction [[Clofibrate co-treated with Acetaminophen] affects the expression of GM2A mRNA] (PMID 17585979)
- [Clofibrate co-treated with Acetaminophen] affects the expression of GNAT2 mRNA (PMID 17585979)
- PPARA affects the reaction [[Clofibrate co-treated with Acetaminophen] affects the expression of GNAT2 mRNA] (PMID 17585979)
- [Clofibrate co-treated with Acetaminophen] affects the expression of GNE mRNA (PMID 17585979)
- PPARA affects the reaction [[Clofibrate co-treated with Acetaminophen] affects the expression of GNE mRNA] (PMID 17585979)
- [Clofibrate co-treated with Acetaminophen] affects the expression of GNL3 mRNA (PMID 17585979)
- PPARA affects the reaction [[Clofibrate co-treated with Acetaminophen] affects the expression of GNL3 mRNA] (PMID 17585979)
- [Clofibrate co-treated with Acetaminophen] affects the expression of GNMT mRNA (PMID 17585979)
- PPARA affects the reaction [[Clofibrate co-treated with Acetaminophen] affects the expression of GNMT mRNA] (PMID 17585979)
- [Clofibrate co-treated with Acetaminophen] affects the expression of GOSR2 mRNA (PMID 17585979)
- PPARA affects the reaction [[Clofibrate co-treated with Acetaminophen] affects the expression of GOSR2 mRNA] (PMID 17585979)
- [Clofibrate co-treated with Acetaminophen] affects the expression of GPD1 mRNA (PMID 17585979)
- PPARA affects the reaction [[Clofibrate co-treated with Acetaminophen] affects the expression of GPD1 mRNA] (PMID 17585979)
- [Clofibrate co-treated with Acetaminophen] affects the expression of GPD2 mRNA (PMID 17585979)
- PPARA affects the reaction [[Clofibrate co-treated with Acetaminophen] affects the expression of GPD2 mRNA] (PMID 17585979)
- [Clofibrate co-treated with Acetaminophen] affects the expression of GPLD1 mRNA (PMID 17585979)
- PPARA affects the reaction [[Clofibrate co-treated with Acetaminophen] affects the expression of GPLD1 mRNA] (PMID 17585979)
- [Clofibrate co-treated with Acetaminophen] affects the expression of GRHPR mRNA (PMID 17585979)
- PPARA affects the reaction [[Clofibrate co-treated with Acetaminophen] affects the expression of GRHPR mRNA] (PMID 17585979)
- [Clofibrate co-treated with Acetaminophen] affects the expression of GSS mRNA (PMID 17585979)
- PPARA affects the reaction [[Clofibrate co-treated with Acetaminophen] affects the expression of GSS mRNA] (PMID 17585979)
- PPARA protein affects the reaction [Clofibrate results in increased expression of GSTA1 mRNA] (PMID 22496397)
- [Clofibrate co-treated with Acetaminophen] affects the expression of GSTK1 mRNA (PMID 17585979)
- PPARA affects the reaction [[Clofibrate co-treated with Acetaminophen] affects the expression of GSTK1 mRNA] (PMID 17585979)
- [Clofibrate co-treated with Acetaminophen] affects the expression of GSTM2 mRNA (PMID 17585979)
- [Clofibrate co-treated with PPARA protein mutant form] results in increased expression of GSTM2 mRNA (PMID 22496397)
- PPARA affects the reaction [[Clofibrate co-treated with Acetaminophen] affects the expression of GSTM2 mRNA] (PMID 17585979)
- PPARA protein affects the reaction [Clofibrate results in increased expression of GSTM3 mRNA] (PMID 22496397)
- [Clofibrate results in increased activity of PPARA protein] which results in increased expression of GSTM4 mRNA (PMID 22496397)
- PPARA protein affects the reaction [Clofibrate results in increased expression of GSTM4 mRNA] (PMID 22496397)
- [Clofibrate co-treated with Acetaminophen] affects the expression of GSTP1 mRNA (PMID 17585979)
- PPARA affects the reaction [[Clofibrate co-treated with Acetaminophen] affects the expression of GSTP1 mRNA] (PMID 17585979)
- [Clofibrate co-treated with Acetaminophen] affects the expression of GSTT1 mRNA (PMID 17585979)
- PPARA affects the reaction [[Clofibrate co-treated with Acetaminophen] affects the expression of GSTT1 mRNA] (PMID 17585979)
- [Clofibrate co-treated with Acetaminophen] affects the expression of GSTT2 mRNA (PMID 17585979)
- PPARA affects the reaction [[Clofibrate co-treated with Acetaminophen] affects the expression of GSTT2 mRNA] (PMID 17585979)
- [Clofibrate co-treated with Acetaminophen] affects the expression of GTF2E2 mRNA (PMID 17585979)
- PPARA affects the reaction [[Clofibrate co-treated with Acetaminophen] affects the expression of GTF2E2 mRNA] (PMID 17585979)
- [Clofibrate co-treated with Acetaminophen] affects the expression of GTF2F2 mRNA (PMID 17585979)
- PPARA affects the reaction [[Clofibrate co-treated with Acetaminophen] affects the expression of GTF2F2 mRNA] (PMID 17585979)
- [Clofibrate co-treated with Acetaminophen] affects the expression of GTF2I mRNA (PMID 17585979)
- PPARA affects the reaction [[Clofibrate co-treated with Acetaminophen] affects the expression of GTF2I mRNA] (PMID 17585979)
- [Clofibrate co-treated with Acetaminophen] affects the expression of GTPBP2 mRNA (PMID 17585979)
- PPARA affects the reaction [[Clofibrate co-treated with Acetaminophen] affects the expression of GTPBP2 mRNA] (PMID 17585979)
- [Clofibrate co-treated with Acetaminophen] affects the expression of H1F0 mRNA (PMID 17585979)
- PPARA affects the reaction [[Clofibrate co-treated with Acetaminophen] affects the expression of H1F0 mRNA] (PMID 17585979)
- [Clofibrate co-treated with Acetaminophen] affects the expression of H1F2 mRNA (PMID 17585979)
- PPARA affects the reaction [[Clofibrate co-treated with Acetaminophen] affects the expression of H1F2 mRNA] (PMID 17585979)
- [Clofibrate co-treated with Acetaminophen] affects the expression of H2-DMB1 mRNA (PMID 17585979)
- PPARA affects the reaction [[Clofibrate co-treated with Acetaminophen] affects the expression of H2-DMB1 mRNA] (PMID 17585979)
- [Clofibrate co-treated with Acetaminophen] affects the expression of H2-K1 mRNA (PMID 17585979)
- PPARA affects the reaction [[Clofibrate co-treated with Acetaminophen] affects the expression of H2-K1 mRNA] (PMID 17585979)
- [Clofibrate co-treated with Acetaminophen] affects the expression of H2-Q10 mRNA (PMID 17585979)
- PPARA affects the reaction [[Clofibrate co-treated with Acetaminophen] affects the expression of H2-Q10 mRNA] (PMID 17585979)
- [Clofibrate co-treated with Acetaminophen] affects the expression of H2-T10 mRNA (PMID 17585979)
- PPARA affects the reaction [[Clofibrate co-treated with Acetaminophen] affects the expression of H2-T10 mRNA] (PMID 17585979)
- [Clofibrate co-treated with Acetaminophen] affects the expression of H2-T22 mRNA (PMID 17585979)
- PPARA affects the reaction [[Clofibrate co-treated with Acetaminophen] affects the expression of H2-T22 mRNA] (PMID 17585979)
- [Clofibrate co-treated with Acetaminophen] affects the expression of H3C15 mRNA (PMID 17585979)
- PPARA affects the reaction [[Clofibrate co-treated with Acetaminophen] affects the expression of H3C15 mRNA] (PMID 17585979)
- [Clofibrate co-treated with Acetaminophen] affects the expression of H3F3B mRNA (PMID 17585979)
- PPARA affects the reaction [[Clofibrate co-treated with Acetaminophen] affects the expression of H3F3B mRNA] (PMID 17585979)
- [Clofibrate co-treated with Acetaminophen] affects the expression of HACD3 mRNA (PMID 17585979)
- PPARA affects the reaction [[Clofibrate co-treated with Acetaminophen] affects the expression of HACD3 mRNA] (PMID 17585979)
- [Clofibrate co-treated with Acetaminophen] affects the expression of HADH mRNA (PMID 17585979)
- PPARA affects the reaction [[Clofibrate co-treated with Acetaminophen] affects the expression of HADH mRNA] (PMID 17585979)
- [Clofibrate co-treated with Acetaminophen] affects the expression of HAMP2 mRNA (PMID 17585979)
- PPARA affects the reaction [[Clofibrate co-treated with Acetaminophen] affects the expression of HAMP2 mRNA] (PMID 17585979)
- [Clofibrate co-treated with Acetaminophen] affects the expression of HAUS6 mRNA (PMID 17585979)
- PPARA affects the reaction [[Clofibrate co-treated with Acetaminophen] affects the expression of HAUS6 mRNA] (PMID 17585979)
- [Clofibrate co-treated with Acetaminophen] affects the expression of HCCS mRNA (PMID 17585979)
- PPARA affects the reaction [[Clofibrate co-treated with Acetaminophen] affects the expression of HCCS mRNA] (PMID 17585979)
- [Clofibrate co-treated with Acetaminophen] affects the expression of HDC mRNA (PMID 17585979)
- PPARA affects the reaction [[Clofibrate co-treated with Acetaminophen] affects the expression of HDC mRNA] (PMID 17585979)
- [Clofibrate co-treated with Acetaminophen] affects the expression of HEBP1 mRNA (PMID 17585979)
- PPARA affects the reaction [[Clofibrate co-treated with Acetaminophen] affects the expression of HEBP1 mRNA] (PMID 17585979)
- [Clofibrate co-treated with Acetaminophen] affects the expression of HERC1 mRNA (PMID 17585979)
- PPARA affects the reaction [[Clofibrate co-treated with Acetaminophen] affects the expression of HERC1 mRNA] (PMID 17585979)
- [Clofibrate co-treated with Acetaminophen] affects the expression of HERPUD1 mRNA (PMID 17585979)
- PPARA affects the reaction [[Clofibrate co-treated with Acetaminophen] affects the expression of HERPUD1 mRNA] (PMID 17585979)
- [Clofibrate co-treated with Acetaminophen] affects the expression of HES5 mRNA (PMID 17585979)
- PPARA affects the reaction [[Clofibrate co-treated with Acetaminophen] affects the expression of HES5 mRNA] (PMID 17585979)
- [Clofibrate co-treated with Acetaminophen] affects the expression of HIC1 mRNA (PMID 17585979)
- PPARA affects the reaction [[Clofibrate co-treated with Acetaminophen] affects the expression of HIC1 mRNA] (PMID 17585979)
- [Clofibrate co-treated with Acetaminophen] affects the expression of HMGCL mRNA (PMID 17585979)
- PPARA affects the reaction [[Clofibrate co-treated with Acetaminophen] affects the expression of HMGCL mRNA] (PMID 17585979)
- [Clofibrate co-treated with Acetaminophen] affects the expression of HMGCS2 mRNA (PMID 17585979)
- PPARA affects the reaction [[Clofibrate co-treated with Acetaminophen] affects the expression of HMGCS2 mRNA] (PMID 17585979)
- PPARA affects the reaction [Clofibrate results in increased expression of HMGCS2 mRNA] (PMID 11171094)
- [Clofibrate co-treated with Acetaminophen] affects the expression of HMOX1 mRNA (PMID 17585979)
- PPARA affects the reaction [[Clofibrate co-treated with Acetaminophen] affects the expression of HMOX1 mRNA] (PMID 17585979)
- [Clofibrate co-treated with Acetaminophen] affects the expression of HPCAL4 mRNA (PMID 17585979)
- PPARA affects the reaction [[Clofibrate co-treated with Acetaminophen] affects the expression of HPCAL4 mRNA] (PMID 17585979)
- [Clofibrate co-treated with Acetaminophen] affects the expression of HPGD mRNA (PMID 17585979)
- PPARA affects the reaction [[Clofibrate co-treated with Acetaminophen] affects the expression of HPGD mRNA] (PMID 17585979)
- [Clofibrate co-treated with Acetaminophen] affects the expression of HPRT1 mRNA (PMID 17585979)
- PPARA affects the reaction [[Clofibrate co-treated with Acetaminophen] affects the expression of HPRT1 mRNA] (PMID 17585979)
- [Clofibrate co-treated with Acetaminophen] affects the expression of HPS4 mRNA (PMID 17585979)
- PPARA affects the reaction [[Clofibrate co-treated with Acetaminophen] affects the expression of HPS4 mRNA] (PMID 17585979)
- [Clofibrate co-treated with Acetaminophen] affects the expression of HRG mRNA (PMID 17585979)
- PPARA affects the reaction [[Clofibrate co-treated with Acetaminophen] affects the expression of HRG mRNA] (PMID 17585979)
- [Clofibrate co-treated with Acetaminophen] affects the expression of HSD11B1 mRNA (PMID 17585979)
- PPARA affects the reaction [[Clofibrate co-treated with Acetaminophen] affects the expression of HSD11B1 mRNA] (PMID 17585979)
- [Clofibrate co-treated with Acetaminophen] affects the expression of HSD17B10 mRNA (PMID 17585979)
- PPARA affects the reaction [[Clofibrate co-treated with Acetaminophen] affects the expression of HSD17B10 mRNA] (PMID 17585979)
- [Clofibrate co-treated with Acetaminophen] affects the expression of HSD17B11 mRNA (PMID 17585979)
- PPARA affects the reaction [[Clofibrate co-treated with Acetaminophen] affects the expression of HSD17B11 mRNA] (PMID 17585979)
- [Clofibrate co-treated with Acetaminophen] affects the expression of HSD17B12 mRNA (PMID 17585979)
- PPARA affects the reaction [[Clofibrate co-treated with Acetaminophen] affects the expression of HSD17B12 mRNA] (PMID 17585979)
- [Clofibrate co-treated with Acetaminophen] affects the expression of HSD17B4 mRNA (PMID 17585979)
- PPARA affects the reaction [[Clofibrate co-treated with Acetaminophen] affects the expression of HSD17B4 mRNA] (PMID 17585979)
- [Clofibrate co-treated with Acetaminophen] affects the expression of HSD3B2 mRNA (PMID 17585979)
- PPARA affects the reaction [[Clofibrate co-treated with Acetaminophen] affects the expression of HSD3B2 mRNA] (PMID 17585979)
- [Clofibrate co-treated with Acetaminophen] affects the expression of HSD3B5 mRNA (PMID 17585979)
- PPARA affects the reaction [[Clofibrate co-treated with Acetaminophen] affects the expression of HSD3B5 mRNA] (PMID 17585979)
- [Clofibrate co-treated with Acetaminophen] affects the expression of HSD3B7 mRNA (PMID 17585979)
- PPARA affects the reaction [[Clofibrate co-treated with Acetaminophen] affects the expression of HSD3B7 mRNA] (PMID 17585979)
- [Clofibrate co-treated with Acetaminophen] affects the expression of HSDL2 mRNA (PMID 17585979)
- PPARA affects the reaction [[Clofibrate co-treated with Acetaminophen] affects the expression of HSDL2 mRNA] (PMID 17585979)
- [Clofibrate co-treated with Acetaminophen] affects the expression of HSPA1A mRNA (PMID 17585979)
- PPARA affects the reaction [[Clofibrate co-treated with Acetaminophen] affects the expression of HSPA1A mRNA] (PMID 17585979)
- [Clofibrate co-treated with Acetaminophen] affects the expression of HSPA1L mRNA (PMID 17585979)
- PPARA affects the reaction [[Clofibrate co-treated with Acetaminophen] affects the expression of HSPA1L mRNA] (PMID 17585979)
- [Clofibrate co-treated with Acetaminophen] affects the expression of HSPB8 mRNA (PMID 17585979)
- PPARA affects the reaction [[Clofibrate co-treated with Acetaminophen] affects the expression of HSPB8 mRNA] (PMID 17585979)
- [Clofibrate co-treated with Acetaminophen] affects the expression of HTR2B mRNA (PMID 17585979)
- PPARA affects the reaction [[Clofibrate co-treated with Acetaminophen] affects the expression of HTR2B mRNA] (PMID 17585979)
- [Clofibrate co-treated with Acetaminophen] affects the expression of HTRA3 mRNA (PMID 17585979)
- PPARA affects the reaction [[Clofibrate co-treated with Acetaminophen] affects the expression of HTRA3 mRNA] (PMID 17585979)
- [Clofibrate co-treated with Acetaminophen] affects the expression of HUS1 mRNA (PMID 17585979)
- PPARA affects the reaction [[Clofibrate co-treated with Acetaminophen] affects the expression of HUS1 mRNA] (PMID 17585979)
- [Clofibrate co-treated with Acetaminophen] affects the expression of ID1 mRNA (PMID 17585979)
- PPARA affects the reaction [[Clofibrate co-treated with Acetaminophen] affects the expression of ID1 mRNA] (PMID 17585979)
- [Clofibrate co-treated with Acetaminophen] affects the expression of ID3 mRNA (PMID 17585979)
- PPARA affects the reaction [[Clofibrate co-treated with Acetaminophen] affects the expression of ID3 mRNA] (PMID 17585979)
- [Clofibrate co-treated with Acetaminophen] affects the expression of IDE mRNA (PMID 17585979)
- PPARA affects the reaction [[Clofibrate co-treated with Acetaminophen] affects the expression of IDE mRNA] (PMID 17585979)
- [Clofibrate co-treated with Acetaminophen] affects the expression of IDH1 mRNA (PMID 17585979)
- PPARA affects the reaction [[Clofibrate co-treated with Acetaminophen] affects the expression of IDH1 mRNA] (PMID 17585979)
- [Clofibrate co-treated with Acetaminophen] affects the expression of IER2 mRNA (PMID 17585979)
- PPARA affects the reaction [[Clofibrate co-treated with Acetaminophen] affects the expression of IER2 mRNA] (PMID 17585979)
- [Clofibrate co-treated with Acetaminophen] affects the expression of IFI27L1 mRNA (PMID 17585979)
- PPARA affects the reaction [[Clofibrate co-treated with Acetaminophen] affects the expression of IFI27L1 mRNA] (PMID 17585979)
- [Clofibrate co-treated with Acetaminophen] affects the expression of IFIT3 mRNA (PMID 17585979)
- PPARA affects the reaction [[Clofibrate co-treated with Acetaminophen] affects the expression of IFIT3 mRNA] (PMID 17585979)
- [Clofibrate co-treated with Acetaminophen] affects the expression of IFITM3 mRNA (PMID 17585979)
- PPARA affects the reaction [[Clofibrate co-treated with Acetaminophen] affects the expression of IFITM3 mRNA] (PMID 17585979)
- [Clofibrate co-treated with Acetaminophen] affects the expression of IFNG mRNA (PMID 17585979)
- PPARA affects the reaction [[Clofibrate co-treated with Acetaminophen] affects the expression of IFNG mRNA] (PMID 17585979)
- [Clofibrate co-treated with Acetaminophen] affects the expression of IFRD1 mRNA (PMID 17585979)
- PPARA affects the reaction [[Clofibrate co-treated with Acetaminophen] affects the expression of IFRD1 mRNA] (PMID 17585979)
- [Clofibrate co-treated with Acetaminophen] affects the expression of IGDCC3 mRNA (PMID 17585979)
- PPARA affects the reaction [[Clofibrate co-treated with Acetaminophen] affects the expression of IGDCC3 mRNA] (PMID 17585979)
- [Clofibrate co-treated with Acetaminophen] affects the expression of IGF1 mRNA (PMID 17585979)
- PPARA affects the reaction [[Clofibrate co-treated with Acetaminophen] affects the expression of IGF1 mRNA] (PMID 17585979)
- [Clofibrate co-treated with Acetaminophen] affects the expression of IGFBP1 mRNA (PMID 17585979)
- PPARA affects the reaction [[Clofibrate co-treated with Acetaminophen] affects the expression of IGFBP1 mRNA] (PMID 17585979)
- [Clofibrate co-treated with Acetaminophen] affects the expression of IGFBPL1 mRNA (PMID 17585979)
- PPARA affects the reaction [[Clofibrate co-treated with Acetaminophen] affects the expression of IGFBPL1 mRNA] (PMID 17585979)
- [Clofibrate co-treated with Acetaminophen] affects the expression of IGKV10-96 mRNA (PMID 17585979)
- PPARA affects the reaction [[Clofibrate co-treated with Acetaminophen] affects the expression of IGKV10-96 mRNA] (PMID 17585979)
- [Clofibrate co-treated with Acetaminophen] affects the expression of IGKV6-14 mRNA (PMID 17585979)
- PPARA affects the reaction [[Clofibrate co-treated with Acetaminophen] affects the expression of IGKV6-14 mRNA] (PMID 17585979)
- [Clofibrate co-treated with Acetaminophen] affects the expression of IKZF2 mRNA (PMID 17585979)
- PPARA affects the reaction [[Clofibrate co-treated with Acetaminophen] affects the expression of IKZF2 mRNA] (PMID 17585979)
- [Clofibrate co-treated with Acetaminophen] affects the expression of IL10RA mRNA (PMID 17585979)
- PPARA affects the reaction [[Clofibrate co-treated with Acetaminophen] affects the expression of IL10RA mRNA] (PMID 17585979)
- [Clofibrate co-treated with Acetaminophen] affects the expression of IL11RA1 mRNA (PMID 17585979)
- PPARA affects the reaction [[Clofibrate co-treated with Acetaminophen] affects the expression of IL11RA1 mRNA] (PMID 17585979)
- Clofibrate inhibits the reaction [Oxazolone results in increased expression of IL1A protein] (PMID 11851881)
- Clofibrate inhibits the reaction [Tetradecanoylphorbol Acetate results in increased expression of IL1A protein] (PMID 11851881)
- [Clofibrate co-treated with Acetaminophen] affects the expression of ILF2 mRNA (PMID 17585979)
- PPARA affects the reaction [[Clofibrate co-treated with Acetaminophen] affects the expression of ILF2 mRNA] (PMID 17585979)
- [Clofibrate co-treated with Acetaminophen] affects the expression of ILVBL mRNA (PMID 17585979)
- PPARA affects the reaction [[Clofibrate co-treated with Acetaminophen] affects the expression of ILVBL mRNA] (PMID 17585979)
- [Clofibrate co-treated with Acetaminophen] affects the expression of IMP3 mRNA (PMID 17585979)
- PPARA affects the reaction [[Clofibrate co-treated with Acetaminophen] affects the expression of IMP3 mRNA] (PMID 17585979)
- [Clofibrate co-treated with Acetaminophen] affects the expression of INA mRNA (PMID 17585979)
- PPARA affects the reaction [[Clofibrate co-treated with Acetaminophen] affects the expression of INA mRNA] (PMID 17585979)
